Possible Homo sapiens genes, matched automatically to the figure's text: TNF, RELA, RELB

Caption: A brief overview of canonical and non-canonical nuclear factor kappa-light-chain-enhancer of activated B cells (NF-κB) activation pathways. Canonical signaling pathway: Upon receptor engagement, IκB kinase 1 [KK1] (α) and IκB kinase 1 and IκB kinase 2 [IKK2] (β) are activated through phosphorylation before proceeding to phosphorylate nuclear factor of kappa light polypeptide gene enhancer in B-cells inhibitor, alpha (IκB) members. Phosphorylation of these residues leads to Skp, Cullin, F-box β-transducin repeat-containing protein SCF-β-TrCP complex-mediated rapid polyubiquitination and subsequent degradation by the 26S proteasome. Non-canonical signaling pathway: upon receptor engagement, NF-κB-inducing kinase (NIK) is activated and directly phosphorylates and activates the IKK1 homodimer, which goes on to phosphorylate p100, leading to the partial SCF-β-TrCP-mediated degradation of p100 to generate the p52-RelB complex.
Paper: Evidence for the Involvement of the Master Transcription Factor NF-κB in Cancer Initiation and Progression. Yu Rou Puar, et al. Biomedicines. 2018 Sep;6(3):82. PMC6163404, Figure 1
Pathway figure: Brief overview of canonical and non-canonical nuclear factor kappa-light-chain-enhancer of activated B cells (NFKB) activation pathways
